Pathway: L-histidine biosynthesis
Organism: Trichormus variabilis (strain ATCC 29413 / PCC 7937) (Anabaena variabilis)

Class: Amino-acid biosynthesis

Sub-pathway: L-histidine from 5-phospho-alpha-D-ribose 1-diphosphate
Step 1 of 9: ATP phosphoribosyltransferase, gene hisG (Ava_4346), UniProt Q3M4Z2, EC 2.4.2.17
  1-(5-phospho-beta-D-ribosyl)-ATP + diphosphate = 5-phospho-alpha-D-ribose 1-diphosphate + ATP [RHEA:18473]
  Location: Cytoplasm
  Function: Catalyzes the condensation of ATP and 5-phosphoribose 1-diphosphate to form N'-(5'-phosphoribosyl)-ATP (PR-ATP). Has a crucial role in the pathway because the rate of histidine biosynthesis seems to be controlled primarily by regulation of HisG enzymatic activity.
  Evidence for the pathway: by sequence model
Step 1 of 9: ATP phosphoribosyltransferase regulatory subunit, gene hisZ (Ava_0985), UniProt Q3MEH7
  Location: Cytoplasm
  Function: Required for the first step of histidine biosynthesis. May allow the feedback regulation of ATP phosphoribosyltransferase activity by histidine.
  Evidence for the pathway: by sequence model
Step 3 of 9: Phosphoribosyl-AMP cyclohydrolase, gene hisI (Ava_B0230), UniProt Q3M244, EC 3.5.4.19
  1-(5-phospho-beta-D-ribosyl)-5'-AMP + H2O = 1-(5-phospho-beta-D-ribosyl)-5-[(5-phospho-beta-D-ribosylamino)methylideneamino]imidazole-4-carboxamide [RHEA:20049]
  Cofactors: Mg(2+), Zn(2+)
  Location: Cytoplasm
  Evidence for the pathway: by sequence model
Step 4 of 9: 1-(5-phosphoribosyl)-5-[(5-phosphoribosylamino)methylideneamino] imidazole-4-carboxamide isomerase, gene hisA (Ava_3372), UniProt Q3M7Q7, EC 5.3.1.16
  1-(5-phospho-beta-D-ribosyl)-5-[(5-phospho-beta-D-ribosylamino)methylideneamino]imidazole-4-carboxamide = 5-[(5-phospho-1-deoxy-D-ribulos-1-ylimino)methylamino]-1-(5-phospho-beta-D-ribosyl)imidazole-4-carboxamide [RHEA:15469]
  Location: Cytoplasm
  Evidence for the pathway: by sequence model
Step 5 of 9: Imidazole glycerol phosphate synthase subunit HisF, gene hisF (Ava_1007), UniProt Q3MEF5, EC 4.3.2.10
  5-[(5-phospho-1-deoxy-D-ribulos-1-ylimino)methylamino]-1-(5-phospho-beta-D-ribosyl)imidazole-4-carboxamide + L-glutamine = D-erythro-1-(imidazol-4-yl)glycerol 3-phosphate + 5-amino-1-(5-phospho-beta-D-ribosyl)imidazole-4-carboxamide + L-glutamate + H(+) [RHEA:24793]
  Location: Cytoplasm
  Evidence for the pathway: by sequence model
Step 5 of 9: Imidazole glycerol phosphate synthase subunit HisH, gene hisH (Ava_4017), UniProt Q3M5W4, EC 4.3.2.10, 3.5.1.2
  5-[(5-phospho-1-deoxy-D-ribulos-1-ylimino)methylamino]-1-(5-phospho-beta-D-ribosyl)imidazole-4-carboxamide + L-glutamine = D-erythro-1-(imidazol-4-yl)glycerol 3-phosphate + 5-amino-1-(5-phospho-beta-D-ribosyl)imidazole-4-carboxamide + L-glutamate + H(+) [RHEA:24793]
  L-glutamine + H2O = L-glutamate + NH4(+) [RHEA:15889]
  Location: Cytoplasm
  Evidence for the pathway: by sequence model
Step 7 of 9: Histidinol-phosphate aminotransferase 1, gene hisC1 (Ava_4334), UniProt Q3M504, EC 2.6.1.9
  L-histidinol phosphate + 2-oxoglutarate = 3-(imidazol-4-yl)-2-oxopropyl phosphate + L-glutamate [RHEA:23744]
  Cofactors: pyridoxal 5'-phosphate
  Evidence for the pathway: by sequence model
Step 7 of 9: Histidinol-phosphate aminotransferase 2, gene hisC2 (Ava_2242), UniProt Q3MAX6, EC 2.6.1.9
  L-histidinol phosphate + 2-oxoglutarate = 3-(imidazol-4-yl)-2-oxopropyl phosphate + L-glutamate [RHEA:23744]
  Cofactors: pyridoxal 5'-phosphate
  Evidence for the pathway: by sequence model
Step 9 of 9: Histidinol dehydrogenase 1, gene hisD1 (Ava_0855), UniProt Q3MEV7, EC 1.1.1.23
  L-histidinol + 2 NAD(+) + H2O = L-histidine + 2 NADH + 3 H(+) [RHEA:20641]
  Cofactors: Zn(2+)
  Function: Catalyzes the sequential NAD-dependent oxidations of L-histidinol to L-histidinaldehyde and then to L-histidine.
  Evidence for the pathway: by sequence model
Step 9 of 9: Histidinol dehydrogenase 2, gene hisD2 (Ava_4204), UniProt Q3M5D3, EC 1.1.1.23
  L-histidinol + 2 NAD(+) + H2O = L-histidine + 2 NADH + 3 H(+) [RHEA:20641]
  Cofactors: Zn(2+)
  Evidence for the pathway: by sequence model
